Organism: Escherichia coli K-12 MG1655
Source: RegulonDB 14.5
Location: 1850860-1852528, forward strand
Promoter sequences: the transcription start is the capital letter

Genes in order:
1. ansA (b1767): L-asparaginase 1
2. pncA (b1768): nicotinamidase

Transcription units:
- ansA, pncA. Strong evidence, PMID 2670682.

Operon: ansA-pncA
